Ingenuity pathway analysis of the significantly altered miRNA found in the follicular fluid showing that 12 of these miRNA were related to the genes involved in the Organismal Injury and Abnormalities, Reproductive System Disease pathway
Expression of microRNA in follicular fluid in women with and without PCOS. Alexandra E. Butler, et al. Sci Rep. 2019;9:16306. PMC6841741, Figure 2

Ingenuity pathway analysis of the significantly altered miRNA found in the follicular fluid showing that 12 of these miRNA were related to the genes involved in the Organismal Injury and Abnormalities, Reproductive System Disease pathway. Strongly upregulated and downregulated miRNA are represented with dark red and green color and vice versa.

Possible Homo sapiens genes, matched automatically to the figure's text: SP5, GRP, USP38, MIR891B, SELENOW, KANK3, AR, SLC22A10, CRACR2B, PGC, MT1A, GTF2H1, SHE, DNAH7, TP53, RAD23B, GPR75, MIR638
